General mechanism of SYK activation and SYK-mediated signaling: a pathway demonstrating the involving of downsignaling associated with SYK activation
Spleen Tyrosine Kinase as a Target Therapy for Pseudomonas aeruginosa Infection. Alaa Alhazmi. J Innate Immun. 2018 Sep;10(4):255-263. PMC6757160, Fig. 2

General mechanism of SYK activation and SYK-mediated signaling: a pathway demonstrating the involving of downsignaling associated with SYK activation. AKT, protein kinase B; ERK, extracellular signal-regulated kinase; GPCRs, G protein-coupled receptors; IL-1R, interleukin-1 receptor; JNK, c-Jun N-terminal kinase; PM, plasma membrane; TNFR, tumor necrosis factor receptor.

Possible Homo sapiens genes, matched automatically to the figure's text: SYK, NLRP3, CFTR
